FKBP2 (Homo sapiens): relations recorded in Comparative Toxicogenomics Database
Gene-to-gene relations here were derived automatically, often by joining two papers through a shared chemical. They need not mean that one gene acts on the other.

FKBP2 is affected by 2,4,6-tribromophenol [PMID 31675489]; 2,4-dibromophenyl 2,4,6-tribromophenyl ether [PMID 31675489]; 3,3',5,5'-tetrabromobisphenol A [PMID 31675489]; Arsenic Trioxide [PMID 25419056]; CH-223191 [PMID 28655636]; Zinc deficiency [PMID 22171008]; all-trans-retinoic acid [PMID 33167477]; benzo[a]pyrene [PMID 27901495]; bisphenol A [PMID 21786754, 25181051, 30903817, 31675489, 37567409]; cadmium atom [PMID 35301059]; cobalt dichloride [PMID 19376846]; cyclosporin A [PMID 21632981, 25270620, 25562108, 27989131]; decabromodiphenyl ether [PMID 31675489]; diazinon [PMID 22964155]; disodium selenite [PMID 18175754]; ivermectin [PMID 32959892]; ochratoxin A [PMID 29098329]; ribonucleotide; sodium arsenite [PMID 33939924, 34032870, 36209798]; sunitinib [PMID 31533062]; thapsigargin [PMID 22378314, 29453283]; tunicamycin [PMID 29453283]; valproic acid [PMID 29154799].
FKBP2 is in a complex with CAPRIN1.